Organism: Lactobacillus sakei subsp. sakei 23K
Source: RegPrecise 3
Regulator type: RNA regulatory element
Size: 3 genes in 1 operons
Method: comparative genomics reconstruction; positions are relative to the first gene's start codon

Regulated operons:
- cysS-ytbE-trmH. Element: GTATAAATTGATGAA... at -732 (score 86.5). Genes: cysS (LSA1681): Cysteinyl-tRNA synthetase (EC 6.1.1.16); ytbE (LSA1680): COG1939: Ribonuclease III family protein; trmH (LSA1679): TrmH family tRNA/rRNA methyltransferase YacO (EC 2.1.1.-).

Regulon: T-box(Cys) regulon
Biological process: Amino acid metabolism
Effector: Cys-tRNA
Regulator family: RF00230
Regulog: T-box(Cys) - Lactobacillaceae
